Organism: Escherichia coli K-12 MG1655
Source: RegulonDB 14.5
Location: 245065-245805, reverse strand
Promoter sequences: the transcription start is the capital letter

Genes in order:
1. dpaA (b0224): peptidoglycan meso-diaminopimelic acid protein amidase A

Transcription units:
- dpaA; activated by Nac. Weak evidence.

Operon: ldtF
